Krabbe Disease
Source: PathBank, through Pathway Commons. Organism: Homo sapiens.
The pairs below are inferred automatically from reactions and complexes. Any citations are for those, not for the pair itself.

Binary relations derived from the pathway's reactions:
ACER3 catalyses a step that precedes the step catalysed by KDSR, SPHK2.
ARSA catalyses a step that precedes the step catalysed by GALC [PMID 235289, 239890, 1352993, 1670590, 1678251, 2562955 and 11 more].
DEGS2 catalyses a step that precedes the step catalysed by ACER1, SGPP2, UGCG, UGT8.
ENPP7 catalyses a step that precedes the step catalysed by SGMS1 [PMID 17449912].
GLA catalyses a step that precedes the step catalysed by GALC [PMID 39940, 2717620, 3014515, 7504405, 7852280, 8281145 and 7 more].
SGMS1 catalyses a step that precedes the step catalysed by ENPP7 [PMID 17449912].
Each of PC(15:0/18:2(9Z,12Z)), Lecithin is consumed under control of SGMS1.
Digalactosylceramide is consumed under control of GAL3ST1 [PMID 9030544]; GLA.
Lecithin is consumed under control of SGMS1 [PMID 15271800].
UDP-D-glucose is consumed under control of B4GALT6, UGCG.
Each of Galactosylceramide (d18:1/18:0), Cerebroside is consumed under control of GAL3ST1, GALC, NEU3.
UDP-D-glucose is consumed under control of B4GALT6; UGCG [PMID 15271800].
Each of palmitoyl-CoA, L-serine is consumed under control of SPTLC1, SPTLC2.
Each of sphingosine, phosphate(3-), N-octadecanoylsphingosine 1-phosphate is consumed under control of PLPP1.
sphinganine is consumed under control of KDSR, SPHK2.
ADP is consumed under control of SGPP2, SPHK2.
sphinganine 1-phosphate is consumed under control of PLPP1, SGPL1, SGPP2.
sphingomyelin d18:1 is consumed under control of ENPP7 [PMID 9520418, 10823942, 12566438, 12885774, 15458386].
3'-phospho-5'-adenylyl sulfate is consumed under control of GAL3ST1.
N-acylsphinganine is consumed under control of ACER3, DEGS2.
sphingosine 1-phosphate is consumed under control of SGPL1 [PMID 14570870]; SGPP2; SPHK2 [PMID 12531554, 12815058, 16520486, 16584625, 16996023].
N-octadecanoylsphingosine is consumed under control of ACER1, CERK, SGMS1, SGPP2, UGCG, UGT8.
beta-D-glucosyl-N-octadecanoylsphingosine is consumed under control of B4GALT6, GBA1.
beta-D-galactosyl-(1->4)-beta-D-glucosyl-(1<->1)-N-octadecanoylsphingosine is consumed under control of GLB1.
Each of PC(15:0/18:2(9Z,12Z)), Lecithin is used to produce 3-O-beta-D-galactopyranosyl-sn-glycerol, sphingomyelin d18:1.
Digalactosylceramide is used to produce Cerebroside, Galactosylceramide (d18:1/18:0), adenosine 3',5'-bismonophosphate, alpha-D-galactose.
UDP-D-glucose is used to produce UDP, beta-D-galactosyl-(1->4)-beta-D-glucosyl-(1<->1)-N-octadecanoylsphingosine, beta-D-glucosyl-N-octadecanoylsphingosine.
Each of Galactosylceramide (d18:1/18:0), Cerebroside is used to produce N-octadecanoylsphingosine, adenosine 3',5'-bismonophosphate.
Each of palmitoyl-CoA, L-serine is used to produce 3-dehydrosphinganine.
sphingosine is used to produce sphingosine 1-phosphate [PMID 8413613, 10463951, 12531554, 16520486, 16584625, 16996023].
sphinganine is used to produce 3-dehydrosphinganine, sphinganine 1-phosphate.
ADP is used to produce ATP, sphinganine, sphingosine.
sphinganine 1-phosphate is used to produce ATP, O-phosphoethanolamine, hexadecanal, sphinganine.
sphingomyelin d18:1 is used to produce phosphocholine [PMID 16517606, 31495489]; N-octadecanoylsphingosine.
3'-phospho-5'-adenylyl sulfate is used to produce adenosine 3',5'-bismonophosphate.
phosphate(3-) is used to produce sphingosine 1-phosphate.
N-acylsphinganine is used to produce N-octadecanoylsphingosine, sphinganine.
sphingosine 1-phosphate is used to produce ATP, hexadecanal; sphingosine [PMID 12531554, 12815058, 16520486, 16584625, 16996023]; O-phosphoethanolamine [PMID 14570870].
N-octadecanoylsphingosine is used to produce 3-O-beta-D-galactopyranosyl-sn-glycerol, Cerebroside, Galactosylceramide (d18:1/18:0), N-octadecanoylsphingosine 1-phosphate, UDP, beta-D-glucosyl-N-octadecanoylsphingosine, sphingomyelin d18:1, sphingosine.
N-octadecanoylsphingosine 1-phosphate is used to produce N-octadecanoylsphingosine.
beta-D-glucosyl-N-octadecanoylsphingosine is used to produce D-glucopyranose, N-octadecanoylsphingosine, UDP, beta-D-galactosyl-(1->4)-beta-D-glucosyl-(1<->1)-N-octadecanoylsphingosine.
beta-D-galactosyl-(1->4)-beta-D-glucosyl-(1<->1)-N-octadecanoylsphingosine is used to produce beta-D-glucosyl-N-octadecanoylsphingosine.
ACER1 controls production of sphingosine.
ACER3 controls production of sphinganine.
ARSA controls production of Cerebroside, Galactosylceramide (d18:1/18:0); sulfate [PMID 235289, 239890, 1352993, 1670590, 1678251, 2562955 and 6 more].
B4GALT6 controls production of UDP, beta-D-galactosyl-(1->4)-beta-D-glucosyl-(1<->1)-N-octadecanoylsphingosine.
CERK controls production of N-octadecanoylsphingosine 1-phosphate.
Each of DEGS2, GALC controls production of N-octadecanoylsphingosine.
ENPP7 controls production of N-octadecanoylsphingosine, phosphocholine.
GAL3ST1 controls production of adenosine 3',5'-bismonophosphate.
GBA1 controls production of D-glucopyranose [PMID 11933202, 12667141, 15982918]; N-octadecanoylsphingosine.
GLA controls production of Cerebroside, Galactosylceramide (d18:1/18:0); alpha-D-galactose [PMID 39940, 3014515, 7504405, 8370580, 8804427, 12471562 and 2 more].
GLB1 controls production of beta-D-glucosyl-N-octadecanoylsphingosine.
Each of KDSR, SPTLC1, SPTLC2 controls production of 3-dehydrosphinganine.
PLPP1 controls production of N-octadecanoylsphingosine, sphinganine, sphingosine 1-phosphate.
SGMS1 controls production of 3-O-beta-D-galactopyranosyl-sn-glycerol, sphingomyelin d18:1.
SGPL1 controls production of O-phosphoethanolamine, hexadecanal [PMID 11018465, 14570870, 18558101, 30090628, 30635364].
SGPP2 controls production of ATP, N-octadecanoylsphingosine 1-phosphate, sphinganine, sphingosine.
SPHK2 controls production of ATP, sphinganine 1-phosphate; sphingosine [PMID 12531554, 12815058, 16520486, 16584625, 16996023].
UGCG controls production of UDP, beta-D-glucosyl-N-octadecanoylsphingosine.
UGT8 controls production of Cerebroside, Galactosylceramide (d18:1/18:0).
Each of PC(15:0/18:2(9Z,12Z)), Lecithin reacts with N-octadecanoylsphingosine.
Each of Digalactosylceramide, Galactosylceramide (d18:1/18:0), Cerebroside reacts with 3'-phospho-5'-adenylyl sulfate.
UDP-D-glucose reacts with N-octadecanoylsphingosine, beta-D-glucosyl-N-octadecanoylsphingosine.
palmitoyl-CoA reacts with L-serine.
sphingosine reacts with phosphate(3-).
ADP reacts with sphinganine 1-phosphate, sphingosine 1-phosphate.
Found in complexes with one another: SPTLC1, SPTLC2 [PMID 14681455, 17023427, 17331073, 19416851, 33558761].

Genes (23): ACER1, ACER3, ARSA, B4GALT6, CERK, DEGS2, ENPP7, GAL3ST1, GALC, GBA1, GLA, GLB1, KDSR, NEU3, PLPP1, SGMS1, SGPL1, SGPP2, SPHK2, SPTLC1, SPTLC2, UGCG, UGT8
Small molecules (32): 3'-phospho-5'-adenylyl sulfate; 3-O-beta-D-galactopyranosyl-sn-glycerol; 3-dehydrosphinganine; ADP; ATP; Cerebroside; D-glucopyranose; Digalactosylceramide; Galactosylceramide (d18:1/18:0); L-serine; Lecithin; N-acylsphinganine; N-octadecanoylsphingosine; N-octadecanoylsphingosine 1-phosphate; O-phosphoethanolamine; PC(15:0/18:2(9Z,12Z)); UDP; UDP-D-glucose; adenosine 3',5'-bismonophosphate; alpha-D-galactose; beta-D-galactosyl-(1->4)-beta-D-glucosyl-(1<->1)-N-octadecanoylsphingosine; beta-D-glucosyl-N-octadecanoylsphingosine; hexadecanal; palmitoyl-CoA; phosphate(3-); phosphocholine; sphinganine; sphinganine 1-phosphate; sphingomyelin d18:1; sphingosine; sphingosine 1-phosphate; sulfate